Prednisolone
organism not stated, Comparative Toxicogenomics Database, MeSH D011239

Interactions in context:
- ABCB1 results in decreased susceptibility to Prednisolone (PMID 18310528)
- HSD11B2 protein affects the metabolism of Prednisolone (PMID 18300859)
- Prednisolone binds to and results in increased activity of NR3C1 protein (PMID 17553679)
